Maml2: innate immunity interactions
Curated in InnateDB. Organism: Mus musculus.

Maml2 interacts with Tal1 (physical association; Maml2 dna). chromatin immunoprecipitation assay, hematopoietic progenitor cell, hematopoietic cell line, PMID 19346495